Relations of Homo sapiens RNA5SP385 in Comparative Toxicogenomics Database, through Pathway Commons

RNA5SP385 is affected by Didecyldimethylammonium [PMID 32763356].